MNXR163246: Transport of ValLeuPhe, Extracellular

Reaction: PMF (MNXM01) [side 1] + Valyl-Leucyl-Phenylalanine (MNXM744975) [side 1] = PMF (MNXM01) [side 2] + Valyl-Leucyl-Phenylalanine (MNXM744975) [side 2]
Mass and charge balanced. Transport between compartments.
Compounds:
- PMF (MNXM01; mnx:PMF), H, charge 1, SMILES [H+]
- Valyl-Leucyl-Phenylalanine (MNXM744975; biggM:valleuphe), C20H31N3O4, charge 0, SMILES CC(C)C[C@H](NC(=O)[C@H](N)C(C)C)C(=O)N[C@H](CC1=CC=CC=C1)C(=O)O

The same reaction in each source database:
- BiGG VALLEUPHEt (Transport of ValLeuPhe, Extracellular): H+ [cytosol] + Valyl-Leucyl-Phenylalanine [cytosol] = H+ [extracellular] + Valyl-Leucyl-Phenylalanine [extracellular]
- VMH VALLEUPHEt: h [extracellular] + Valyl-Leucyl-Phenylalanine [extracellular] => h [cytosol] + Valyl-Leucyl-Phenylalanine [cytosol]
